Organism: Rattus norvegicus
Source: PhosphoSitePlus kinase-substrate dataset
Notation: residue and position, then seven residues on each side, with modifiable residues in lower case

Substrates (11):
- Acly (ATP citrate lyase): T446 NASGSTStPAPsRtA (in vitro); S450 STStPAPsRtAsFSE (in vitro)
- Creb1 (cAMP responsive element binding protein 1): S133 EILsRRPsYRkILND in pKID (in vitro); S129 QKRREILsRRPsYRk in pKID (in vitro)
- Ctnnd1 (catenin delta 1): T310 GTARRTGtPSDPRRR (in vivo, human kinase)
- Dpysl2 (dihydropyrimidinase-like 2): T514 SVtPKTVtPASsAKT (in vivo, human kinase); S522 PASsAKTsPAKQQAP (in vivo, human kinase); S518 KTVtPASsAKTsPAK (in vivo, human kinase); T509 PVCEVSVtPKTVtPA (in vivo, human kinase); T514 SVtPKTVtPASsAKT (in vitro); T509 PVCEVSVtPKTVtPA (in vitro)
- Dpysl3 (dihydropyrimidinase-like 3): T509 PVFDLTTtPKGGtPA (in vitro)
- Eef2k (eukaryotic elongation factor-2 kinase): S391 MSDVTFDsLPSsPSS (in vivo, human kinase)
- Eif2b5 (eukaryotic translation initiation factor 2B subunit epsilon): S535 VDPEELDsRAGsPQL (in vitro)
- Map2 (microtubule-associated protein 2): S136 ETVNLPPsPPPSPAS (in vitro); S136 ETVNLPPsPPPsPAS (in vitro); T1622 YSSRtPGtPGtPSyP (in vivo); T1625 RtPGtPGtPSyPRTP (in vivo)
- Nefm (neurofilament medium chain): S507 VEKsPVKsPEAKEEE (in vitro, human kinase); S503 EEPEVEKsPVKsPEA (in vitro, human kinase); S604 EKPEKAKsPVPKsPV (in vitro, human kinase); S667 PDKKKAEsPVKEKAV (in vitro, human kinase)
- Nr3c1 (nuclear receptor subfamily 3, group C, member 1): T171 TSATGCAtPTEKEFP in GCR (in vitro, human kinase)
- Pxn (paxillin): S126 SFPNKQKsAEPsPtV in Paxillin (in vivo)

Kinase: Gsk3a (glycogen synthase kinase 3 alpha)
